Organism: Escherichia coli K-12 MG1655
Source: RegulonDB 14.5
Location: 3870438-3875160, reverse strand
Promoter sequences: the transcription start is the capital letter

Genes in order:
1. dgoR (b4479): DNA-binding transcriptional regulator DgoR
2. dgoK (b3693): 2-dehydro-3-deoxygalactonokinase
3. dgoA (b4477): 2-dehydro-3-deoxy-6-phosphogalactonate aldolase
4. dgoD (b4478): D-galactonate dehydrataseL-galactonate dehydratase
5. dgoT (b3691): D-galactonate:H+ symporter

Transcription units:
- dgoR, dgoK, dgoA, dgoD, dgoT, from promoter dgoRp (sigma70), start -25 from dgoR, sequence tcatcacgctggtactacaaagttgccgcgttatgcatcgatcggggtaaagtagagaagAacatacagagcacaaggact; activated by CRP-cyclic-AMP; repressed by DgoR. Weak evidence, PMID 29728462.

Operon: dgoRKADT
